Pathway figure: An Expanded Genomic Representation of the Phylum Cyanobacteria
Paper: An Expanded Genomic Representation of the Phylum Cyanobacteria. Rochelle M. Soo, et al. Genome Biol Evol. 2014 May;6(5):1031-1045. PMC4040986, F2
Automatic matches of the figure's words to Homo sapiens gene names (unchecked): ADK, C6, HT, CS

Caption: Metabolic reconstruction of Melainabacteria representatives. Metabolic predictions for Gastranaerophilales, Obscuribacteriales, and Caenarcaniphilales representatives based on genome annotations. Names of pathways are italicized, and fermentation products are shown in rectangles. Features identified in one or more of the orders are highlighted by color according to the color key in the top right corner. Missing pathways are shown in gray. The Melainabacteria are missing photosystems I and II, and the Calvin cycle, which are found in Oxyphotobacteria. All Melainabacteria use the EMP pathway to produce fermentation products, and the Obscuribacteriales representative is capable of using both aerobic and anaerobic respiration to produce energy.
